Organism: Shigella boydii serotype 18 (strain CDC 3083-94 / BS512)

Member: Phosphate acyltransferase, gene plsX (SbBS512_E2234), UniProt B2U531, EC 2.3.1.274
  a fatty acyl-[ACP] + phosphate = an acyl phosphate + holo-[ACP] [RHEA:42292]
  Location: Cytoplasm
  Evidence for the pathway: by sequence model
Member: Glycerol-3-phosphate acyltransferase, gene plsY (SbBS512_E3490), UniProt B2U1G3, EC 2.3.1.15, 2.3.1.n5
  sn-glycerol 3-phosphate + an acyl-CoA = a 1-acyl-sn-glycero-3-phosphate + CoA [RHEA:15325]
  a fatty acyl-[ACP] + sn-glycerol 3-phosphate = a 1-acyl-sn-glycero-3-phosphate + holo-[ACP] [RHEA:42300]
  Location: Cell inner membrane; Multi-pass membrane protein
  Evidence for the pathway: by sequence model

Pathway: phospholipid metabolism (lipid metabolism) in Shigella boydii serotype 18 (strain CDC 3083-94 / BS512).
